Olfr653 (MGI:MGI:3030487)
Organism: Mus musculus
Type: Gene Ontology causal activity model

Annotated activities:
- Or52d3 acts causally upstream of or within sensory perception of smell [PMID 14611657]
- Or52d3 acts causally upstream of or within G protein-coupled receptor signaling pathway [PMID 14611657]
- Or52d3 has olfactory receptor activity [PMID 14611657]
Other statements:
- Or52d3 (located in membrane) [PMID 14611657]